Possible Homo sapiens genes, matched automatically to the figure's text: IGF1R, IGF1, STAT3, SMAD2, MTOR

Caption: Molecular regulatory mechanisms of skeletal muscle atrophy. This schematic illustrates the dynamic balance between catabolic and anabolic signaling pathways that control muscle mass homeostasis. Catabolic stimuli (e.g., IL-6, myostatin, activin A) activate pathways converging on transcription factors (NF-κB, SMAD2/3, FOXO), which upregulate E3 ubiquitin ligases (MuRF1, MAFbx/atrogin-1) to drive proteasomal and autophagic-lysosomal protein degradation. Conversely, anabolic signals IGF-1 activate AKT/mTOR signaling, which promotes protein synthesis while inhibiting FOXO-mediated catabolism. The interplay between these opposing pathways determines net muscle atrophy or hypertrophy, with catabolic signal dominance leading to myofibrillar protein loss and functional decline. Tumor-derived EVs act as upstream modulators, delivering cargo that hyperactivates these classical catabolic pathways. IL-6, Interleukin-6; FOXO, Forkhead Box O
Paper: Nanomedicine novel strategies: deciphering the EV-metabolic axis as a natural nanocarrier network in lung cancer progression and cachexia. Xinxin Zhao, et al. J Nanobiotechnology. 2026;24(NA). PMC13200484, F6
Pathway figure: Molecular regulatory mechanisms of skeletal muscle atrophy
